A biochemical reaction

Equation:
4-O-(beta-L-Arabinofuranosyl-(1->2)-beta-L-arabinofuranosyl-(1->2)-beta-L-arabinofuranosyl)-(2S,4S)-4-hydroxyproline + H2O <=> 4-O-(beta-L-Arabinofuranosyl)-(2S,4S)-4-hydroxyproline + beta-L-Arabinofuranosyl-(1->2)-beta-L-arabinofuranose

Compounds:
  H2O (C00001, H2O)
  beta-L-Arabinofuranosyl-(1->2)-beta-L-arabinofuranose (C20568, C10H18O9)
  4-O-(beta-L-Arabinofuranosyl-(1->2)-beta-L-arabinofuranosyl-(1->2)-beta-L-arabinofuranosyl)-(2S,4S)-4-hydroxyproline (C20705, C20H33NO15)
  4-O-(beta-L-Arabinofuranosyl)-(2S,4S)-4-hydroxyproline (C20706, C10H17NO7)

Substrate-product pairs:
  beta-L-Arabinofuranosyl-(1->2)-beta-L-arabinofuranose / 4-O-(beta-L-Arabinofuranosyl-(1->2)-beta-L-arabinofuranosyl-(1->2)-beta-L-arabinofuranosyl)-(2S,4S)-4-hydroxyproline (RC00049)
  4-O-(beta-L-Arabinofuranosyl-(1->2)-beta-L-arabinofuranosyl-(1->2)-beta-L-arabinofuranosyl)-(2S,4S)-4-hydroxyproline / 4-O-(beta-L-Arabinofuranosyl)-(2S,4S)-4-hydroxyproline (RC00049)

The reaction described above: 4-O-(beta-L-arabinofuranosyl-(1->2)-beta-L-arabinofuranosyl-(1->2)-beta-L-arabinofuranosyl)-(2S,4S)-4-hydroxyproline beta-L-arabinofuranosyl-(1->2)-beta-L-arabinofuranose hydrolase
KEGG reaction R10579

Enzymes:
  (Ara-f)3-Hyp beta-L-arabinobiosidase (EC 3.2.1.187)

Cross-references:
  RHEA: 38450
